MNXR146820: sucrose:sucrose 1'-beta-D-fructosyltransferase

Reaction: 2 sucrose = D-glucose + 1(F)-beta-D-fructosylsucrose
Mass and charge balanced.
Compounds:
- sucrose (MNXM1104180; chebi:17992), C12H22O11, charge 0, SMILES OC[C@H]1O[C@@](CO)(O[C@H]2O[C@H](CO)[C@@H](O)[C@H](O)[C@H]2O)[C@@H](O)[C@@H]1O
- D-glucose (MNXM1364061; chebi:4167), C6H12O6, charge 0, SMILES OC[C@H]1OC(O)[C@H](O)[C@@H](O)[C@@H]1O
- 1(F)-beta-D-fructosylsucrose (MNXM6568; chebi:16885), C18H32O16, charge 0, SMILES OC[C@H]1O[C@@](CO)(OC[C@@]2(O[C@H]3O[C@H](CO)[C@@H](O)[C@H](O)[C@H]3O)O[C@H](CO)[C@@H](O)[C@@H]2O)[C@@H](O)[C@@H]1O
EC numbers: 2.4.1.99 (sucrose:sucrose fructosyltransferase)

The same reaction in each source database:
- KEGG R00015 (sucrose:sucrose 1'-beta-D-fructosyltransferase; sucrose:sucrose 1F-beta-D-fructosyltransferase): 2 Sucrose <=> D-Glucose + C03661
- KEGG R06135 (sucrose:sucrose 1F-beta-D-fructosyltransferase): 2 Sucrose <=> 1-Kestose + D-Glucose
- MetaCyc RXN-1781: 2 sucrose => 1-kestotriose + D-glucopyranose
- Rhea 23312: 2 sucrose = 1(F)-beta-D-fructosylsucrose + D-glucose
- ModelSEED rxn00012 (sucrose:sucrose 1'-beta-D-fructosyltransferase; R00015; Sucrose:sucrose 1F-beta-D-fructosyltransferase; sucrose:sucrose 1F-beta-D-fructosyltransferase): 2 Sucrose = D-Glucose + 1F-beta-D-Fructosylsucrose
